Subunit: CDADC1
Organism: Homo sapiens

Complexes listed under this subunit:
1. CDADC1 x3 [PDB; PDB:9hft, PDB:9hfr, PDB:9hfs, PDB:9hfq]